A drug

Properties
Formula: C16H16ClN3O4. H2O
Exact mass: 367.0935
Mol weight: 367.7842

Efficacy
Antibacterial, Cell wall biosynthesis inhibitor

Targets
penicillin binding protein

Pathways of the targets
Peptidoglycan biosynthesis (ko00550)

Interactions
Drug interaction

Class
Antibacterial
DG01710  beta-Lactam antibiotic
DG01714  Cephalosporin skeleton group
DG01711  Carbacephem
DG01775  Second-generation cephalosporin

Name of this drug: Loracarbef (USP)
KEGG drug D00916
Also called: Loracarbef monohydrate; Lorabid (TN)

Classification
Anatomical Therapeutic Chemical (ATC) classification > J ANTIINFECTIVES FOR SYSTEMIC USE > J01 ANTIBACTERIALS FOR SYSTEMIC USE > J01D OTHER BETA-LACTAM ANTIBACTERIALS > J01DC Second-generation cephalosporins > J01DC08 Loracarbef
Drug groups > Antibacterial > DG01710  beta-Lactam antibiotic > DG01714  Cephalosporin skeleton group > DG01711  Carbacephem > DG00564  Loracarbef
Drug groups > Antibacterial > DG01775  Second-generation cephalosporin > DG00564  Loracarbef
Antimicrobials > Antibacterials > Cell wall biosynthesis inhibitor, beta-lactam > Second-generation cephalosporin

Comment
Same as: C08109
ATC code: J01DC08
Chemical structure group: DG00564

Cross-references
CAS: 121961-22-6
PubChem: 7847979
ChEBI: 6537
LigandBox: D00916
